MNXR146447: sucrose-phosphate phosphatase

Reaction: sucrose + phosphate = Sucrose 6'-phosphate + H2O
Not balanced or not checked.
Compounds:
- sucrose (MNXM1104180; chebi:17992), C12H22O11, charge 0, SMILES OC[C@H]1O[C@@](CO)(O[C@H]2O[C@H](CO)[C@@H](O)[C@H](O)[C@H]2O)[C@@H](O)[C@@H]1O
- phosphate (MNXM9; chebi:43474), HO4P, charge -2, SMILES [H]OP(=O)([O-])[O-]
- Sucrose 6'-phosphate (MNXM725923; keggG:G10508)
- H2O (WATER; mnx:WATER), H2O, charge 0, SMILES [H]O[H]
EC numbers: 3.1.3.24 (sucrose-phosphate phosphatase)

The same reaction in each source database:
- KEGG R06211: Sucrose 6'-phosphate + H2O <=> Sucrose + Orthophosphate
